Reaction: Reduced acceptor (MNXM1102419) + ecdysone (MNXM727021) + O2 (MNXM735438) = 20-Hydroxyecdysone (MNXM733385) + Acceptor (MNXM8975) + H2O (WATER)
Not balanced or not checked.

The same reaction in each source database:
- KEGG: Ecdysone + Reduced acceptor + Oxygen <=> 20-Hydroxyecdysone + Acceptor + H2O

Names: ecdysone,hydrogen-donor:oxygen oxidoreductase (20-hydroxylating); ecdysone 20-monooxygenase
EC numbers: 1.14.99.22 (ecdysone 20-monooxygenase)
Source identifiers: KEGG R02374
MetaNetX MNXR107472
